Pathway figure: 2D 1H{13C}-HSQC NMR analyses reveal in vivo metabolic reprogramming in human lung tumor tissues resected from an NSCLC patient infused with 13C6-glucose (adapted from Fan et al
Paper: Applications of NMR spectroscopy to systems biochemistry. Teresa W.-M. Fan, et al. Prog Nucl Magn Reson Spectrosc. ;92-93:18-53. PMC4850081, F18

Caption: 2D 1H{13C}-HSQC NMR analyses reveal in vivo metabolic reprogramming in human lung tumor tissues resected from an NSCLC patient infused with 13C6-glucose (adapted from Fan et al. []). U-13C6-glucose was infused into the patient 2–3 h prior to resection and cryopreservation of cancer and surrounding benign (normal) tissues. The liquid N2-frozen tissues were pulverized and extracted for polar metabolites, which were analyzed by 2D 1H{13C}-HSQC at 14.1 T. The 1D 13C projection spectrum is shown in (A), where the increase in 13C abundance of various metabolites at different carbon positions is evident in cancer versus paired benign tissues. The pathway scheme in (A) traces 13C atoms from 13C6-glucose into intermediates of glycolysis, pentose phosphate pathway (PPP), the Krebs cycle, Ser-Gly pathway, and uracil biosynthesis. Based on this scheme and 13C abundance data in (A), the cancer tissue displays enhanced capacity for all of these pathways. ●: 12C; , : respective 13C tracing of pyruvate dehydrogenase (PDH) or pyruvate carboxylase (PCB)-initiated Krebs cycle reactions; Lac: lactate; GSH/GSSG: reduced/oxidized glutathiones; Glc: glucose; G6P: glucose-6-phosphate; UDPGGlcNAc: UDP-N-acetylglucosamine; UDPG: UDP-glucose; UXP: uracil nucleotides; AXP: adenine nucleotides; SHMT: serine hydroxymethyl transferas.
